Equation: (2E,6E)-farnesyl diphosphate = (E,R)-alpha-bisabolene + diphosphate
Participants:
- (2E,6E)-farnesyl diphosphate [2-trans,6-trans-farnesyl diphosphate(3−)]: CHEBI:175763; formula C15H25O7P2, charge -3; SMILES CC(C)=CCC/C(C)=C/CC/C(C)=C/COP(=O)([O-])OP(=O)([O-])[O-]
- (E,R)-alpha-bisabolene [(E,R)-α-bisabolene]: CHEBI:49243; formula C15H24, charge 0; SMILES CC(C)=CC/C=C(\C)[C@H]1CC=C(C)CC1
- diphosphate [diphosphate(3−)]: CHEBI:33019; formula HO7P2, charge -3; SMILES O=P([O-])([O-])OP(=O)([O-])O
Reaction SMILES (left to right): CC(C)=CCC/C(C)=C/CC/C(C)=C/COP(=O)([O-])OP(=O)([O-])[O-]>>[H][C@]1(/C(C)=C/CC=C(C)C)CC=C(C)CC1.O=P([O-])([O-])OP(=O)([O-])O
Status: approved, chemically balanced.
Specific form of: 2-butyloctyl sulfate + H2O = 2-butyloctan-1-ol + sulfate + H(+) (RHEA:68464)

Enzymes curated in Swiss-Prot (4 proteins, 4 organisms):
- Abies grandis (Grand fir) (Pinus grandis): ag1 (O81086; experimental; PMID:22153510, PMID:9618485)
- Hedychium coronarium (White butterfly ginger-lily): TPS8 (U5PZT6; physiological direction left-to-right; experimental; PMID:25056927)
- Pseudolarix amabilis (Golden larch) (Pseudolarix kaempferi): TPS5 (A0A1L6Z3A5; physiological direction left-to-right; experimental; PMID:28096378)
- Pseudotsuga menziesii (Douglas-fir) (Abies menziesii): (P85964)

Literature: PMID:9618485

Enzyme classification: EC 4.2.3.38, alpha-bisabolene synthase
Gene Ontology function: GO:0052681 alpha-bisabolene synthase activity
Cross-references: MetaCyc RXN-8550; KEGG R08370
Rhea entry RHEA:25436.
